Reaction: physostigmine (MNXM12688) = tryptamine (MNXM806)
Not balanced or not checked.
Compounds:
- physostigmine (MNXM12688; chebi:27953), C15H21N3O2, charge 0, SMILES CNC(=O)OC1=CC2=C(C=C1)N(C)[C@H]1N(C)CC[C@@]21C
- tryptamine (MNXM806; chebi:57887), C10H13N2, charge 1, SMILES [NH3+]CCC1=CNC2=CC=CC=C12

The same reaction in each source database:
- KEGG: Tryptamine <=> Physostigmine
- ModelSEED: Tryptamine = Physostigmine

Names: R08481

Source identifiers: KEGG R08481, ModelSEED rxn12126
MetaNetX MNXR112026
